Pathway figure: Melatonin: the ‘master biological clock’
Paper: ‘Chronomics’ in ICU: circadian aspects of immune response and therapeutic perspectives in the critically ill. Vasilios Papaioannou, et al. Intensive Care Med Exp. 2014 Dec;2:18. PMC4513032, F1

Caption: Melatonin: the ‘master biological clock’. Non-visual effects of light are mediated through specific retinal ganglion cells which subsequently activate SCN neurons. As a result, SCN inhibits the pineal production of melatonin during daytime through a polysynaptic pathway including paraventricular nucleus (PVN), superior cervical ganglia, and preganglionic sympathetic neurons of the lateral horn of the spinal cord. The pineal melatonin is considered the master biological clock that synchronizes the circadian rhythms of different clock genes throughout the body with different external ‘timekeepers’, such as light/dark cycles. Furthermore, the SCN-PVN network is responsible for 24-h period fluctuations of both sympathetic and parasympathetic tone, estimated with heart rate variability analysis, and for circadian oscillations of immunity and endocrine function. During inflammation, circadian rhythms of different hormones are disrupted, whereas immune cells in the periphery suppress melatonin's nocturnal surge through TNF-α and produce melatonin themselves. This extrapineal melatonin acts on a paracrine manner and exhibits both pro- and anti-inflammatory properties, depending on time phase and severity of stress. SCN, suprachiasmatic nucleus; PVN, paraventricular nucleus. Figures are reproduced from the free website: ‘The brain from top to bottom’, according to its copyleft policy (http://thebrain.mcgill.ca/flash/pop/popcopy/popcopy.html).
